RHEA:55808: sphingolipid C4-monooxygenase

Enzyme classification: EC 1.14.18.5, sphingolipid C4-monooxygenase
Equation: a dihydroceramide + 2 Fe(II)-[cytochrome b5] + O2 + 2 H(+) = a phytoceramide + 2 Fe(III)-[cytochrome b5] + H2O
Left side:
- a dihydroceramide [dihydroceramide]: CHEBI:139048; formula C5H9NO3R2, charge 0; SMILES [1*]C[C@@H](O)[C@H](CO)NC([2*])=O
- O2 [dioxygen]: CHEBI:15379; formula O2, charge 0; SMILES O=O
- 2 x Fe(II)-[cytochrome b5]: GENERIC:10438; reactive part Fe(2+) (CHEBI:29033)
- 2 x H(+) [hydron]: CHEBI:15378; formula H, charge 1; SMILES [H+]
Right side:
- a phytoceramide [phytoceramide]: CHEBI:139051; formula C5H9NO4R2, charge 0; SMILES [1*][C@@H](O)[C@@H](O)[C@H](CO)NC([2*])=O
- H2O [water]: CHEBI:15377; formula H2O, charge 0; SMILES O
- 2 x Fe(III)-[cytochrome b5]: GENERIC:10439; reactive part Fe(3+) (CHEBI:29034)
Reaction SMILES (left to right): [1*]C[C@@H](O)[C@H](CO)NC([2*])=O.[Fe+2].[Fe+2].O=O.[H+].[H+]>>[1*][C@@H](O)[C@@H](O)[C@H](CO)NC([2*])=O.[Fe+3].[Fe+3].[H]O[H]
Status: approved, chemically balanced.
Gene Ontology function: GO:0102772 sphingolipid C4-monooxygenase activity
General form of 3 reaction(s):
- an N-acylsphinganine + 2 Fe(II)-[cytochrome b5] + O2 + 2 H(+) = an N-acyl-(4R)-4-hydroxysphinganine + 2 Fe(III)-[cytochrome b5] + H2O (RHEA:46364)
- an N-acyleicosasphinganine + 2 Fe(II)-[cytochrome b5] + O2 + 2 H(+) = N-acyl-4-hydroxyeicosasphinganine + 2 Fe(III)-[cytochrome b5] + H2O (RHEA:55476)
- an N-acyl-15-methylhexadecasphinganine + 2 Fe(II)-[cytochrome b5] + O2 + 2 H(+) = an N-acyl-4-hydroxy-15-methylhexadecasphinganine + 2 Fe(III)-[cytochrome b5] + H2O (RHEA:81475)

Enzymes curated in Swiss-Prot (7 proteins, 6 organisms):
- Arabidopsis thaliana (Mouse-ear cress): SBH1, Sphinganine C4-monooxygenase 1 (Q8VYI1; experimental; PMID:11297741); SBH2, Sphinganine C4-monooxygenase 2 (Q9AST3; experimental; PMID:11297741)
- Homo sapiens (Human): DEGS2, Sphingolipid delta(4)-desaturase/C4-monooxygenase DES2 (Q6QHC5; experimental; PMID:15063729)
- Mus musculus (Mouse): Degs2, Sphingolipid delta(4)-desaturase/C4-monooxygenase DES2 (Q8R2F2; experimental; PMID:14731113, PMID:16571104)
- Bos taurus (Bovine): DEGS2, Sphingolipid delta(4)-desaturase/C4-monooxygenase DES2 (Q0II71; by similarity)
- Caenorhabditis elegans: ttm-5, Putative sphingolipid delta(4)-desaturase/C4-monooxygenase (G5EC63; physiological direction left-to-right; by similarity)
- Rattus norvegicus (Rat): Degs2, Sphingolipid delta(4)-desaturase/C4-monooxygenase DES2 (Q564G3; by similarity)

Literature: PMID:9368039, PMID:9556590, PMID:15063729, PMID:12069845, PMID:11937514, PMID:11297741
